# PRC1.1c complex

Organism: Homo sapiens
Source: CORUM
Cell line: 293T-REx cells
Purification: cosedimentation through density gradient; tandem affinity purification
Reference: PMID 22325352

PCGF1 target genes were enriched for gene ontology (GO) terms including cell junction organization and striated muscle-cell differentiation.

Subunits (9):
- BCOR (BCL6 corepressor): BCL-6 corepressor
- BCORL1 (BCL6 corepressor like 1): BCL-6 corepressor-like protein 1
- KDM2B (lysine demethylase 2B): Lysine-specific demethylase 2B
- PCGF1 (polycomb group ring finger 1): Polycomb group RING finger protein 1
- RING1 (ring finger protein 1): E3 ubiquitin-protein ligase RING1
- RNF2 (ring finger protein 2): E3 ubiquitin-protein ligase RING2
- RYBP (RING1 and YY1 binding protein): RING1 and YY1-binding protein
- SKP1 (S-phase kinase associated protein 1): S-phase kinase-associated protein 1
- USP7 (ubiquitin specific peptidase 7): Ubiquitin carboxyl-terminal hydrolase 7

Functions: regulation of DNA-templated transcription; PRC1 complex
